MNXR157652: Galactolipid galactosyltransferase(16:1(9Z)/16:1(9Z))

Reaction: 1,2-Diacyl-sn-glycerol(16:1(9Z)/16:0) + Digalactosyl-diacylglycerol(n-C16 1) = 1,2-Diacyl-3-O-galactosyl-sn-glycerol(16:1(9Z)/16:0) + 1,2-Diacyl-3-beta-D-galactosyl-sn-glycerol (n-C16 1)
Not balanced or not checked.
Compounds:
- 1,2-Diacyl-sn-glycerol(16:1(9Z)/16:0) (MNXM1091520; biggM:12dgr1619Z160)
- Digalactosyl-diacylglycerol(n-C16 1) (MNXM147087; biggM:dgdg161)
- 1,2-Diacyl-3-O-galactosyl-sn-glycerol(16:1(9Z)/16:0) (MNXM1093366; biggM:mgdg1619Z160)
- 1,2-Diacyl-3-beta-D-galactosyl-sn-glycerol (n-C16 1) (MNXM146469; biggM:mgdg161)

The same reaction in each source database:
- BiGG GGGT_HDE_HDE_3_h (Galactolipid galactosyltransferase(16:1(9Z)/16:1(9Z))): 1,2-Diacyl-sn-glycerol(16:1(9Z)/16:0) + Digalactosyl-diacylglycerol(n-C16 1) = 1,2-Diacyl-3-O-galactosyl-sn-glycerol(16:1(9Z)/16:0) + 1,2-Diacyl-3-beta-D-galactosyl-sn-glycerol (n-C16 1)
